Regulon: dauR regulon
Species: Pseudomonas aeruginosa PAO1
Database: Abasy Atlas
Regulator gene: PA3864, transcriptional regulator

Repressed targets (3):
- dauR (PA3864), transcriptional regulator: strong evidence
- dauB (PA3862), NAD(P)H-dependent anabolic L-arginine dehydrogenase DauB: strong evidence
- dauA (PA3863), FAD-dependent catabolic D-arginine dehydrogenase DauA: strong evidence
